Operon: hns
Species: Escherichia coli K-12 MG1655
Database: RegulonDB 14.5
Location: 1292509-1292922, reverse strand
Promoter sequences: the transcription start is the capital letter

Genes in order:
1. hns (b1237): DNA-binding transcriptional dual regulator H-NS

Transcription units:
- hns, from promoter hnsp (sigma70), start -36 from hns, sequence tttgaattccttacattcctggctattgcacaactgaatttaaggctctattattacctcAacaaaccaccccaatataag; activated by GadX, Fis, CspA; repressed by ppGpp, H-NS, DsrA; ends at a mapped terminator. Unrated evidence, PMID 8437561, 25701587, 23274360, 21070640.
